SNURF: pathway-derived functional interactions
Reactome functional interaction network. Organism: Homo sapiens.

- SNURF is functionally linked, without direction, to [same complex, shared input] AR.